Caption: Co-designed Patient Pathway for Early Supported Discharge
Paper: Early supported hospital discharge for foot disease: a co-design study. Rebecca Jessup, et al. BMC Health Serv Res. 2021;21:1100. PMC8520239, F5
Pathway figure: Early supported hospital discharge for foot disease: a co-design study
